# 17beta-Hydroxyandrosta-4,9(11)-dien-3-one
KEGG compound C15293
Also called: 9(11)-Dehydrotestosterone

[Properties]
  Formula: C19H26O2
  Exact mass: 286.1933
  Mol weight: 286.41

[Cross-references]
  PubChem: 17396290
  NIKKAJI: J1.499.992B
